# (Gal)2 (GalNAc)1 (Neu5Gc)1
KEGG glycan G07043

[Properties]
* Mass: 852.8
* Composition: (Gal)2 (GalNAc)1 (Neu5Gc)1

[Cross-references]
* CCSD
* GlyTouCan: G04082SK
* JCGGDB: JCGG-STR012904
